Organism: Homo sapiens
Source: Surfaceome, functional category of intercellular communication
Parent category: receptor

Members (2):
1. RAMP2, RAMP3

Category: ramp